# Centriolar satellite;Cytosol
Organism: Homo sapiens
Source: HPA subcellular, additional location

Members (8):
1. ARL9, CCDC57, CYB5B, LAS1L, NAA40, PATJ, SH2B1, SLC35F1